CMP-3-deoxy-D-manno-octulosonate biosynthesis in Dichelobacter nodosus (strain VCS1703A)

Class: Nucleotide-sugar biosynthesis

Sub-pathway: CMP-3-deoxy-D-manno-octulosonate from 3-deoxy-D-manno-octulosonate and CTP
Step 1 of 1: 3-deoxy-manno-octulosonate cytidylyltransferase, gene kdsB (DNO_0304), UniProt A5EW69, EC 2.7.7.38
  3-deoxy-alpha-D-manno-oct-2-ulosonate + CTP = CMP-3-deoxy-beta-D-manno-octulosonate + diphosphate [RHEA:23448]
  Location: Cytoplasm
  Evidence for the pathway: by sequence model
